Pathway figure: Transcriptomic analysis of isolated islets from GLU+IL–infused 6-month-old rats
Paper: Epidermal Growth Factor Receptor Signaling Promotes Pancreatic β-Cell Proliferation in Response to Nutrient Excess in Rats Through mTOR and FOXM1. Bader Zarrouki, et al. Diabetes. 2014 Mar;63(3):982-993. PMC3931394, Figure 2
Possible Homo sapiens genes, matched automatically to the figure's text: HBEGF, UCP2, PLK1

Caption: Transcriptomic analysis of isolated islets from GLU+IL–infused 6-month-old rats. A: Differentially expressed genes represented in scatter plot graph. B: Top-ranked biofunctions and canonical pathways annotated by the Ingenuity Pathway Analysis software (Fisher exact test P values are shown). C: Representative network of genes involved in cell cycle progression, showing a central role for HB-EGF, FOXM1, and FOXO3a. Upregulated genes are shown in red, and downregulated genes are shown in green. Data were obtained from five animals in each group.
